Text mining of the figure suggests these Homo sapiens genes: MYD88, NLRP3, IL1B, NOD2, CRIP2
Text mining of the figure suggests these Mus musculus genes: Myd88, Nlrp3, Nod2, Crip2

Caption: The ways through which the NLRP3 inflammasome is activated: The activation of the NLRP3 inflammasome is a complicated regulatory mechanism that requires two triggering steps: priming and activation. TLR4 or TNF-α receptor agonists cause the priming phase (signal 1), which then activates the NF-B pathway by boosting the production of pro-IL-18 and pro-IL-1. The NLRP3 inflammasome is then stimulated (activation step) by numerous triggering events, such as Aβ, ATP, ROS, bacteria, fungi and viruses (signal 2). Then, caspase-1 can induce maturation of IL-18 and IL-1.
Paper: Therapeutic Potential of Allicin and Aged Garlic Extract in Alzheimer’s Disease. Paola Tedeschi, et al. Int J Mol Sci. 2022 Jul;23(13):6950. PMC9266652, F3
Pathway figure: Therapeutic Potential of Allicin and Aged Garlic Extract in Alzheimer’s Disease
